quinol--cytochrome-c reductase
Rhea reaction RHEA:11484

Enzyme classification: EC 7.1.1.8, quinol--cytochrome-c reductase
Equation: a quinol + 2 Fe(III)-[cytochrome c](out) = a quinone + 2 Fe(II)-[cytochrome c](out) + 2 H(+)(out)
Left side:
- a quinol [hydroquinones]: CHEBI:24646; formula C6H2O2R4, charge 0; SMILES [1*]c1c([2*])c(O)c([3*])c([4*])c1O
- 2 x Fe(III)-[cytochrome c] (outside): GENERIC:14399; reactive part Fe(3+) (CHEBI:29034)
Right side:
- a quinone [1,4-benzoquinones]: CHEBI:132124; formula C6O2R4, charge 0; SMILES [1*]C1=C([2*])C(=O)C([3*])=C([4*])C1=O
- 2 x Fe(II)-[cytochrome c] (outside): GENERIC:10350; reactive part Fe(2+) (CHEBI:29033)
- 2 x H(+) [hydron] (outside): CHEBI:15378; formula H, charge 1; SMILES [H+]
Reaction SMILES (left to right): [1*]C1=C(O)C([4*])=C([3*])C(O)=C1[2*].[Fe+3].[Fe+3]>>[1*]C1=C([2*])C(=O)C([3*])=C([4*])C1=O.[Fe+2].[Fe+2].[H+].[H+]
Status: approved, transport across a membrane, chemically balanced.
Gene Ontology function: GO:0008121 quinol-cytochrome-c reductase activity
Cross-references: MetaCyc RXN-15816; KEGG R02161

Enzymes curated in Swiss-Prot (75 proteins, 51 organisms):
- Corynebacterium glutamicum (strain ATCC 13032 / DSM 20300 / JCM 1318 / BCRC 11384 / CCUG 27702 / LMG 3730 / NBRC 12168 / NCIMB 10025 / NRRL B-2784 / 534): qcrB, Cytochrome bc1 complex cytochrome b subunit (Q79VE9; curator inference; PMID:12446663); qcrC, Cytochrome bc1 complex cytochrome c subunit (Q8NNK5; experimental; PMID:12446663)
- Neurospora crassa (strain ATCC 24698 / 74-OR23-1A / CBS 708.71 / DSM 1257 / FGSC 987): fes-1, Cytochrome b-c1 complex subunit Rieske, mitochondrial (P07056; experimental; PMID:1847681, PMID:19239619, PMID:3015618); cyt-1, Cytochrome c1, heme protein, mitochondrial (P07142; experimental; PMID:1847681, PMID:3015618); cob, Cytochrome b (Q35128; experimental; PMID:1847681, PMID:3015618)
- Saccharomyces cerevisiae (strain ATCC 204508 / S288c) (Baker's yeast): COB, Cytochrome b (P00163; experimental; PMID:2551731, PMID:8031140); CYT1, Cytochrome c1, heme protein, mitochondrial (P07143; experimental; PMID:11279090); RIP1, Cytochrome b-c1 complex subunit Rieske, mitochondrial (P08067; experimental; PMID:1657998, PMID:2538628)
- Shewanella oneidensis (strain ATCC 700550 / JCM 31522 / CIP 106686 / LMG 19005 / NCIMB 14063 / MR-1): cymA, Tetraheme c-type cytochrome CymA (Q8E8S0; experimental; PMID:12196158, PMID:12899636, PMID:19837833, PMID:22458729)
- Allochromatium vinosum (strain ATCC 17899 / DSM 180 / NBRC 103801 / NCIMB 10441 / D) (Chromatium vinosum): petA, Ubiquinol-cytochrome c reductase iron-sulfur subunit (O31214)
- Aotus azarae (Azara's night monkey) (Simia azarae): UQCRFS1, Cytochrome b-c1 complex subunit Rieske, mitochondrial (Q69BJ9; by similarity)
- Arabidopsis thaliana (Mouse-ear cress): UCR1-1, Cytochrome b-c1 complex subunit Rieske-1, mitochondrial (Q94JS0; by similarity); UCR1-2, Cytochrome b-c1 complex subunit Rieske-2, mitochondrial (Q9LYR2; by similarity)
- Blastochloris viridis (Rhodopseudomonas viridis): petA, Ubiquinol-cytochrome c reductase iron-sulfur subunit (P81380)
- Bos taurus (Bovine): CYC1, Cytochrome c1, heme protein, mitochondrial (P00125; by similarity); UQCRFS1, Cytochrome b-c1 complex subunit Rieske, mitochondrial (P13272; by similarity)
- Bradyrhizobium diazoefficiens (strain JCM 10833 / BCRC 13528 / IAM 13628 / NBRC 14792 / USDA 110): petA, Ubiquinol-cytochrome c reductase iron-sulfur subunit (P51130)
- Candida albicans (strain SC5314 / ATCC MYA-2876) (Yeast): CYT1, Cytochrome b-c1 complex catalytic subunit, mitochondrial (A0A1D8PHA3; by similarity); RIP1, Cytochrome b-c1 complex subunit Rieske, mitochondrial (A0A1D8PJX3; by similarity)
- Cereibacter sphaeroides (Rhodobacter sphaeroides): petA, Ubiquinol-cytochrome c reductase iron-sulfur subunit (Q02762)
- Chlorocebus aethiops (Green monkey) (Cercopithecus aethiops): UQCRFS1, Cytochrome b-c1 complex subunit Rieske, mitochondrial (Q69BK1; by similarity)
- Colobus polykomos (Western black-and-white colobus monkey): UQCRFS1, Cytochrome b-c1 complex subunit Rieske, mitochondrial (Q69BK0; by similarity)
- Corynebacterium diphtheriae (strain ATCC 700971 / NCTC 13129 / Biotype gravis): qcrC, Cytochrome bc1 complex cytochrome c subunit (Q6NGA1; by similarity); qcrB, Cytochrome bc1 complex cytochrome b subunit (Q6NGA3; by similarity)
- Corynebacterium efficiens (strain DSM 44549 / YS-314 / AJ 12310 / JCM 11189 / NBRC 100395): qcrC, Cytochrome bc1 complex cytochrome c subunit (Q8FNR0; by similarity); qcrB, Cytochrome bc1 complex cytochrome b subunit (Q8FNR2; by similarity)
- Dictyostelium discoideum (Social amoeba): cyc1, Cytochrome c1, heme protein, mitochondrial (Q54D07; by similarity)
- Drosophila melanogaster (Fruit fly): RFeSP, Cytochrome b-c1 complex subunit Rieske, mitochondrial (Q9VQ29; by sequence model)
- Euglena gracilis: Cytochrome c1, heme protein (P20114; by similarity)
- Gallus gallus (Chicken): UQCRFS1, Cytochrome b-c1 complex subunit Rieske, mitochondrial (Q5ZLR5; by similarity)
- Gorilla gorilla gorilla (Western lowland gorilla): UQCRFS1, Cytochrome b-c1 complex subunit Rieske, mitochondrial (Q69BK4; by similarity)
- Homo sapiens (Human): CYC1, Cytochrome c1, heme protein, mitochondrial (P08574; by similarity); UQCRFS1, Cytochrome b-c1 complex subunit Rieske, mitochondrial (P47985; by similarity)
- Kluyveromyces lactis (strain ATCC 8585 / CBS 2359 / DSM 70799 / NBRC 1267 / NRRL Y-1140 / WM37) (Yeast) (Candida sphaerica): CYT1, Cytochrome c1, heme protein, mitochondrial (Q00988; by similarity)
- Lagothrix lagotricha (Brown woolly monkey) (Humboldt's woolly monkey): UQCRFS1, Cytochrome b-c1 complex subunit Rieske, mitochondrial (Q69BJ8; by similarity)
- Mus musculus (Mouse): Uqcrfs1, Cytochrome b-c1 complex subunit Rieske, mitochondrial (Q9CR68; by similarity); Cyc1, Cytochrome c1, heme protein, mitochondrial (Q9D0M3; by similarity)
- Mycobacterium bovis (strain ATCC BAA-935 / AF2122/97): qcrB, Cytochrome bc1 complex cytochrome b subunit (P63886; by similarity); qcrC, Cytochrome bc1 complex cytochrome c subunit (P63888; by similarity)
- Mycobacterium leprae (strain TN): qcrC, Cytochrome bc1 complex cytochrome c subunit (O69583; by similarity); qcrB, Cytochrome bc1 complex cytochrome b subunit (P15878; by similarity)
- Mycobacterium tuberculosis (strain ATCC 25618 / H37Rv): qcrC, Cytochrome bc1 complex cytochrome c subunit (P9WP35; curator inference); qcrB, Cytochrome bc1 complex cytochrome b subunit (P9WP37; curator inference)
- Mycobacterium tuberculosis (strain CDC 1551 / Oshkosh): qcrC, Cytochrome bc1 complex cytochrome c subunit (P9WP34; by similarity); qcrB, Cytochrome bc1 complex cytochrome b subunit (P9WP36; by similarity)
- Nicotiana tabacum (Common tobacco): Cytochrome b-c1 complex subunit Rieske-1, mitochondrial (P49729; by similarity); Cytochrome b-c1 complex subunit Rieske-2, mitochondrial (P51132; by similarity); Cytochrome b-c1 complex subunit Rieske-3, mitochondrial (P51133; by similarity); Cytochrome b-c1 complex subunit Rieske-4, mitochondrial (P51134; by similarity); Cytochrome b-c1 complex subunit Rieske-5, mitochondrial (P51135; by similarity)
- Pan paniscus (Pygmy chimpanzee) (Bonobo): UQCRFS1, Cytochrome b-c1 complex subunit Rieske, mitochondrial (Q69BK6; by similarity)
- Pan troglodytes (Chimpanzee): UQCRFS1, Cytochrome b-c1 complex subunit Rieske, mitochondrial (Q69BK5; by similarity)
- Paracoccus denitrificans: petA, Ubiquinol-cytochrome c reductase iron-sulfur subunit (P05417)
- Pongo pygmaeus (Bornean orangutan): UQCRFS1, Cytochrome b-c1 complex subunit Rieske, mitochondrial (Q69BK3; by similarity)
- Rattus norvegicus (Rat): Uqcrfs1, Cytochrome b-c1 complex subunit Rieske, mitochondrial (P20788; by similarity)
- Rhodobacter capsulatus (Rhodopseudomonas capsulata): petA, Ubiquinol-cytochrome c reductase iron-sulfur subunit (P0CY48)
- Rhodobacter capsulatus (strain ATCC BAA-309 / NBRC 16581 / SB1003): petA, Ubiquinol-cytochrome c reductase iron-sulfur subunit (D5ANZ2)
- Rhodospirillum rubrum: petA, Ubiquinol-cytochrome c reductase iron-sulfur subunit (P23136)
- Rickettsia bellii (strain RML369-C): petA, Ubiquinol-cytochrome c reductase iron-sulfur subunit (Q1RIA5)
- Rickettsia conorii (strain ATCC VR-613 / Malish 7): petA, Ubiquinol-cytochrome c reductase iron-sulfur subunit (Q92IR2)
- Rickettsia felis (strain ATCC VR-1525 / URRWXCal2) (Rickettsia azadi): petA, Ubiquinol-cytochrome c reductase iron-sulfur subunit (Q4UKR6)
- Rickettsia prowazekii (strain Madrid E): petA, Ubiquinol-cytochrome c reductase iron-sulfur subunit (Q9ZDQ5)
- Rickettsia typhi (strain ATCC VR-144 / Wilmington): petA, Ubiquinol-cytochrome c reductase iron-sulfur subunit (Q68XA0)
- Saimiri sciureus (Common squirrel monkey): UQCRFS1, Cytochrome b-c1 complex subunit Rieske, mitochondrial (Q69BJ7; by similarity)
- Schizosaccharomyces pombe (strain 972 / ATCC 24843) (Fission yeast): cyt1, Cytochrome c1, heme protein, mitochondrial (O59680; by similarity); rip1, Cytochrome b-c1 complex subunit Rieske, mitochondrial (Q09154; by similarity)
- Solanum tuberosum (Potato): CYCL, Cytochrome c1-1, heme protein, mitochondrial (P25076; by similarity); CYCL, Cytochrome c1-2, heme protein, mitochondrial (P29610; by similarity); MPP, Mitochondrial-processing peptidase subunit alpha (P29677); FES1, Cytochrome b-c1 complex subunit Rieske, mitochondrial (P37841; by similarity)
- Streptomyces coelicolor (strain ATCC BAA-471 / A3(2) / M145): qcrB, Cytochrome bc1 complex cytochrome b subunit (Q9X806; by similarity)
- Streptomyces lividans: qcrB, Cytochrome bc1 complex cytochrome b subunit (Q9ZFB6; by similarity)
- Symphalangus syndactylus (Siamang) (Hylobates syndactylus): UQCRFS1, Cytochrome b-c1 complex subunit Rieske, mitochondrial (Q69BJ6; by similarity)
- Theropithecus gelada (Gelada baboon): UQCRFS1, Cytochrome b-c1 complex subunit Rieske, mitochondrial (Q69BK2; by similarity)
- Zea mays (Maize): Cytochrome b-c1 complex subunit Rieske, mitochondrial (P49727; by similarity)

Literature: PMID:788795, PMID:597492
